Targets of FHL1
Saccharomyces cerevisiae S288C, Saccharomyces Genome Database

Regulator gene: YPR104C, Fhl1p

Targets (365):
- SNR17A (snR17a), ncRNA: chromatin immunoprecipitation-chip
- SNR34 (snR34), ncRNA: chromatin immunoprecipitation-chip
- CDC19 (YAL038W), pyruvate kinase CDC19: chromatin immunoprecipitation-chip, cellular response to heat
- CYC3 (YAL039C), holocytochrome c synthase CYC3: chromatin immunoprecipitation-chip, cellular response to heat
- AIM2 (YAL049C), protein AIM2: chromatin immunoprecipitation-chip, cellular response to heat
- FUS3 (YBL016W), mitogen-activated serine/threonine-protein kinase FUS3: chromatin immunoprecipitation-chip, cellular response to heat
- RPL19B (YBL027W), 60S ribosomal protein eL19 RPL19B: chromatin immunoprecipitation-chip, cellular response to heat
- STU1 (YBL034C), Stu1p: chromatin immunoprecipitation-chip, cellular response to heat
- FUI1 (YBL042C), uridine permease: chromatin immunoprecipitation-chip, cellular response to heat
- YBL044W, uncharacterized protein: chromatin immunoprecipitation-chip, cellular response to heat
- UBP13 (YBL067C), ubiquitin-specific protease UBP13: chromatin immunoprecipitation-chip, cellular response to heat
- RPL32 (YBL092W), 60S ribosomal protein eL32 RPL32: chromatin immunoprecipitation-chip
- ROX3 (YBL093C), Rox3p: chromatin immunoprecipitation-chip
- SEA4 (YBL104C), Sea4p: chromatin immunoprecipitation-chip, cellular response to heat
- RPS11B (YBR048W), 40S ribosomal protein uS17 RPS11B: chromatin immunoprecipitation-chip
- NRG2 (YBR066C), Nrg2p: chromatin immunoprecipitation-chip, cellular response to heat
- BAP2 (YBR068C), branched-chain amino acid permease BAP2: chromatin immunoprecipitation-chip, cellular response to heat
- ALG14 (YBR070C), N-acetylglucosaminyldiphosphodolichol N-acetylglucosaminyltransferase anchoring subunit ALG14: chromatin immunoprecipitation-chip, cellular response to heat
- RDH54 (YBR073W), DNA-dependent ATPase RDH54: chromatin immunoprecipitation-chip, cellular response to heat
- PFF1 (YBR074W), Pff1p: chromatin immunoprecipitation-chip, cellular response to heat
- VID24 (YBR105C), glucose-induced degradation complex subunit VID24: chromatin immunoprecipitation-chip, cellular response to heat
- TKL2 (YBR117C), transketolase TKL2: chromatin immunoprecipitation-chip
- TEF2 (YBR118W), translation elongation factor EF-1 alpha: chromatin immunoprecipitation-chip, cellular response to heat; chromatin immunoprecipitation-chip
- RPS6B (YBR181C), 40S ribosomal protein eS6 RPS6B: chromatin immunoprecipitation-chip
- NTC20 (YBR188C), Ntc20p: chromatin immunoprecipitation-chip, cellular response to heat; chromatin immunoprecipitation-chip
- RPS9B (YBR189W), 40S ribosomal protein uS4 RPS9B: chromatin immunoprecipitation-chip
- RPL21A (YBR191W), 60S ribosomal protein eL21 RPL21A: chromatin immunoprecipitation-chip, cellular response to heat
- YBR196C-A, uncharacterized protein: chromatin immunoprecipitation-chip, cellular response to heat
- YBR196C-B, uncharacterized protein: chromatin immunoprecipitation-chip, cellular response to heat
- YBR225W, uncharacterized protein: chromatin immunoprecipitation-chip, cellular response to heat
- ARC40 (YBR234C), Arc40p: chromatin immunoprecipitation-chip, cellular response to heat
- GFD2 (YCL036W), Gfd2p: chromatin immunoprecipitation-chip
- SRO9 (YCL037C), Sro9p: chromatin immunoprecipitation-chip
- YCL042W, uncharacterized protein: chromatin immunoprecipitation-chip, cellular response to heat
- CIT2 (YCR005C), citrate (Si)-synthase CIT2: chromatin immunoprecipitation-chip, cellular response to heat
- RVS161 (YCR009C), amphiphysin-like protein RVS161: chromatin immunoprecipitation-chip, cellular response to heat
- PGK1 (YCR012W), phosphoglycerate kinase: chromatin immunoprecipitation-chip, cellular response to heat
- RPN4 (YDL020C), stress-regulated transcription factor RPN4: chromatin immunoprecipitation-chip, cellular response to heat
- TSR1 (YDL060W), small subunit rRNA maturation protein TSR1: chromatin immunoprecipitation-chip
- RPS29B (YDL061C), 40S ribosomal protein uS14 RPS29B: chromatin immunoprecipitation-chip
- RPL31A (YDL075W), 60S ribosomal protein eL31 RPL31A: chromatin immunoprecipitation-chip, cellular response to heat
- RRP42 (YDL111C), exosome non-catalytic core subunit RRP42: chromatin immunoprecipitation-chip, cellular response to heat
- RRI1 (YDL216C), COP9 signalosome catalytic subunit RRI1: chromatin immunoprecipitation-chip, cellular response to heat
- RAD57 (YDR004W), putative DNA-dependent ATPase RAD57: chromatin immunoprecipitation-chip, cellular response to heat
- RAD28 (YDR030C), Rad28p: chromatin immunoprecipitation-chip, cellular response to heat
- TPI1 (YDR050C), triose-phosphate isomerase TPI1: chromatin immunoprecipitation-chip, cellular response to heat
- YDR061W, uncharacterized protein: chromatin immunoprecipitation-chip, cellular response to heat
- IPT1 (YDR072C), inositolphosphotransferase: chromatin immunoprecipitation-chip, cellular response to heat
- SED1 (YDR077W), Sed1p: chromatin immunoprecipitation-chip, cellular response to heat
- AFR1 (YDR085C), Afr1p: chromatin immunoprecipitation-chip, cellular response to heat
- ENT5 (YDR153C), Ent5p: chromatin immunoprecipitation-chip, cellular response to heat
- HMO1 (YDR174W), Hmo1p: chromatin immunoprecipitation-chip, cellular response to heat
- SND1 (YDR186C), Snd1p: chromatin immunoprecipitation-chip, cellular response to heat
- CCT6 (YDR188W), chaperonin-containing T-complex subunit CCT6: chromatin immunoprecipitation-chip, cellular response to heat
- UME6 (YDR207C), DNA-binding transcriptional regulator UME6: chromatin immunoprecipitation-chip, cellular response to heat
- CPP2 (YDR210W), cysteine-rich palmitoylated domain-containing protein CPP2: chromatin immunoprecipitation-chip, cellular response to heat
- YDR222W, uncharacterized protein: chromatin immunoprecipitation-chip, cellular response to heat
- LYS4 (YDR234W), homoaconitate hydratase LYS4: chromatin immunoprecipitation-chip, cellular response to heat
- BSC2 (YDR275W), triglyceride-associated lipolysis regulator TLD1: chromatin immunoprecipitation-chip, cellular response to heat
- PMP3 (YDR276C), Pmp3p: chromatin immunoprecipitation-chip, cellular response to heat
- GIC2 (YDR309C), Gic2p: chromatin immunoprecipitation-chip, cellular response to heat
- FCF1 (YDR339C), rRNA-processing protein FCF1: chromatin immunoprecipitation-chip, cellular response to heat
- HXT3 (YDR345C), hexose transporter HXT3: chromatin immunoprecipitation-chip, cellular response to heat
- PAL1 (YDR348C), Pal1p: chromatin immunoprecipitation-chip, cellular response to heat
- TRP4 (YDR354W), anthranilate phosphoribosyltransferase: chromatin immunoprecipitation-chip, cellular response to heat
- DXO1 (YDR370C), Dxo1p: chromatin immunoprecipitation-chip, cellular response to heat
- EFT2 (YDR385W), elongation factor 2: chromatin immunoprecipitation-chip, cellular response to heat
- MRP20 (YDR405W), mitochondrial 54S ribosomal protein uL23m MRP20: chromatin immunoprecipitation-chip, cellular response to heat
- RPL12B (YDR418W), 60S ribosomal protein uL11 RPL12B: chromatin immunoprecipitation-chip
- CYM1 (YDR430C), pitrilysin family metalloprotease: chromatin immunoprecipitation-chip, cellular response to heat
- APT2 (YDR441C), adenine phosphoribosyltransferase APT2: chromatin immunoprecipitation-chip, cellular response to heat
- RPS17B (YDR447C), 40S ribosomal protein eS17 RPS17B: chromatin immunoprecipitation-chip
- ADA2 (YDR448W), chromatin-binding transcription regulator ADA2: chromatin immunoprecipitation-chip
- UTP6 (YDR449C), snoRNA-binding rRNA-processing protein UTP6: chromatin immunoprecipitation-chip
- RPS18A (YDR450W), 40S ribosomal protein uS13 RPS18A: chromatin immunoprecipitation-chip, cellular response to heat; chromatin immunoprecipitation-chip
- MFA1 (YDR461W), mating pheromone a: chromatin immunoprecipitation-chip, cellular response to heat
- RIB3 (YDR487C), 3,4-dihydroxy-2-butanone-4-phosphate synthase RIB3: chromatin immunoprecipitation-chip, cellular response to heat
- SAM2 (YDR502C), methionine adenosyltransferase SAM2: chromatin immunoprecipitation-chip, cellular response to heat
- PSP1 (YDR505C), Psp1p: chromatin immunoprecipitation-chip, cellular response to heat
- GNP1 (YDR508C), glutamine permease GNP1: chromatin immunoprecipitation-chip, cellular response to heat
- SMT3 (YDR510W), SUMO family protein SMT3: chromatin immunoprecipitation-chip, cellular response to heat
- SPS2 (YDR522C), Sps2p: chromatin immunoprecipitation-chip, cellular response to heat
- SNA2 (YDR525W-A), Sna2p: chromatin immunoprecipitation-chip, cellular response to heat
- YEA6 (YEL006W), NAD+ transporter: chromatin immunoprecipitation-chip, cellular response to heat
- PMP2 (YEL017C-A), proteolipid ATPase: chromatin immunoprecipitation-chip, cellular response to heat
- GTT3 (YEL017W), Gtt3p: chromatin immunoprecipitation-chip, cellular response to heat
- HYP2 (YEL034W), translation elongation factor eIF-5A: chromatin immunoprecipitation-chip, cellular response to heat
- IES6 (YEL044W), Ies6p: chromatin immunoprecipitation-chip, cellular response to heat
- RMD6 (YEL072W), Rmd6p: chromatin immunoprecipitation-chip, cellular response to heat
- TIR1 (YER011W), GPI-anchored mannoprotein: chromatin immunoprecipitation-chip, cellular response to heat
- AFG3 (YER017C), AAA family ATPase AFG3: chromatin immunoprecipitation-chip, cellular response to heat
- GCD11 (YER025W), translation initiation factor eIF2 subunit gamma: chromatin immunoprecipitation-chip, cellular response to heat
- RNR1 (YER070W), ribonucleotide-diphosphate reductase subunit RNR1: chromatin immunoprecipitation-chip, cellular response to heat
- SBH1 (YER087C-B), Arf family guanine nucleotide exchange factor SBH1: chromatin immunoprecipitation-chip, cellular response to heat
- MET6 (YER091C), 5-methyltetrahydropteroyltriglutamate-homocysteine S-methyltransferase: chromatin immunoprecipitation-chip, cellular response to heat
- IES5 (YER092W), Ies5p: chromatin immunoprecipitation-chip, cellular response to heat
- AST2 (YER101C), Ast2p: chromatin immunoprecipitation-chip
- RPS8B (YER102W), 40S ribosomal protein eS8 RPS8B: chromatin immunoprecipitation-chip
- SLX8 (YER116C), SUMO-targeted ubiquitin ligase complex subunit SLX8: chromatin immunoprecipitation-chip
- RPL23B (YER117W), 60S ribosomal protein uL14 RPL23B: chromatin immunoprecipitation-chip
- COM2 (YER130C), Com2p: chromatin immunoprecipitation-chip
- RPS26B (YER131W), 40S ribosomal protein eS26 RPS26B: chromatin immunoprecipitation-chip
- MDJ1 (YFL016C), Mdj1p: chromatin immunoprecipitation-chip, cellular response to heat
- FRS2 (YFL022C), phenylalanine--tRNA ligase subunit alpha: chromatin immunoprecipitation-chip, cellular response to heat
- EPL1 (YFL024C), Epl1p: chromatin immunoprecipitation-chip, cellular response to heat
- IGD1 (YFR017C), Igd1p: chromatin immunoprecipitation-chip, cellular response to heat
- RPL2A (YFR031C-A), 60S ribosomal protein uL2 RPL2A: chromatin immunoprecipitation-chip, cellular response to heat; chromatin immunoprecipitation-chip
- RRT5 (YFR032C), Rrt5p: chromatin immunoprecipitation-chip
- RPL29 (YFR032C-A), 60S ribosomal protein eL29 RPL29: chromatin immunoprecipitation-chip
- MIN10 (YFR032C-B), Min10p: chromatin immunoprecipitation-chip
- QCR6 (YFR033C), ubiquinol--cytochrome-c reductase subunit 6: chromatin immunoprecipitation-chip, cellular response to heat
- YFR035C, uncharacterized protein: chromatin immunoprecipitation-chip, cellular response to heat
- IRC7 (YFR055W), cysteine-S-conjugate beta-lyase IRC7: chromatin immunoprecipitation-chip, cellular response to heat
- CDH1 (YGL003C), Cdh1p: chromatin immunoprecipitation-chip, cellular response to heat
- PYC1 (YGL062W), pyruvate carboxylase 1: chromatin immunoprecipitation-chip, cellular response to heat
- MRH4 (YGL064C), ATP-dependent RNA helicase: chromatin immunoprecipitation-chip, cellular response to heat
- RPL7A (YGL076C), 60S ribosomal protein uL30 RPL7A: chromatin immunoprecipitation-chip, cellular response to heat
- RPL28 (YGL103W), 60S ribosomal protein uL15 RPL28: chromatin immunoprecipitation-chip
- VPS73 (YGL104C), putative sugar transporter: chromatin immunoprecipitation-chip
- CDC20 (YGL116W), ubiquitin-protein transferase activating protein CDC20: chromatin immunoprecipitation-chip, cellular response to heat
- RPL1B (YGL135W), 60S ribosomal protein uL1 RPL1B: chromatin immunoprecipitation-chip
- MRM2 (YGL136C), 21S rRNA (uridine2791-2'-O) methyltransferase: chromatin immunoprecipitation-chip
- MRF1 (YGL143C), Mrf1p: chromatin immunoprecipitation-chip, cellular response to heat
- RPL9A (YGL147C), 60S ribosomal protein uL6 RPL9A: chromatin immunoprecipitation-chip
- YGL188C-A, uncharacterized protein: chromatin immunoprecipitation-chip
- RPS26A (YGL189C), 40S ribosomal protein eS26 RPS26A: chromatin immunoprecipitation-chip
- VID30 (YGL227W), glucose-induced degradation complex subunit VID30: chromatin immunoprecipitation-chip, cellular response to heat
- PEX31 (YGR004W), peroxisome biogenesis protein: chromatin immunoprecipitation-chip, cellular response to heat
- YGR016W, uncharacterized protein: chromatin immunoprecipitation-chip, cellular response to heat
- RPL26B (YGR034W), 60S ribosomal protein uL24 RPL26B: chromatin immunoprecipitation-chip, cellular response to heat
- ERG25 (YGR060W), methylsterol monooxygenase: chromatin immunoprecipitation-chip, cellular response to heat
- RPL11B (YGR085C), 60S ribosomal protein uL5 RPL11B: chromatin immunoprecipitation-chip
- UTP8 (YGR128C), Utp8p: chromatin immunoprecipitation-chip, cellular response to heat
- LSB1 (YGR136W), Lsb1p: chromatin immunoprecipitation-chip, cellular response to heat
- YGR146C-A, uncharacterized protein: chromatin immunoprecipitation-chip, cellular response to heat
- RPL24B (YGR148C), 60S ribosomal protein eL24 RPL24B: chromatin immunoprecipitation-chip
- GPC1 (YGR149W), glycerophosphocholine acyltransferase: chromatin immunoprecipitation-chip
- RTS3 (YGR161C), Rts3p: chromatin immunoprecipitation-chip, cellular response to heat
- YGR161W-C, uncharacterized protein: chromatin immunoprecipitation-chip, cellular response to heat
- TDH3 (YGR192C), glyceraldehyde-3-phosphate dehydrogenase (phosphorylating) TDH3: chromatin immunoprecipitation-chip, cellular response to heat
- ADE3 (YGR204W), trifunctional formate-tetrahydrofolate ligase/methenyltetrahydrofolate cyclohydrolase/methylenetetrahydrofolate dehydrogenase ADE3: chromatin immunoprecipitation-chip, cellular response to heat
- ZPR1 (YGR211W), zinc finger-containing protein ZPR1: chromatin immunoprecipitation-chip, cellular response to heat
- RTA1 (YGR213C), Rta1p: chromatin immunoprecipitation-chip
- RPS0A (YGR214W), 40S ribosomal protein uS2 RPS0A: chromatin immunoprecipitation-chip, cellular response to heat; chromatin immunoprecipitation-chip
- PET54 (YGR222W), Pet54p: chromatin immunoprecipitation-chip, cellular response to heat
- PHO81 (YGR233C), Pho81p: chromatin immunoprecipitation-chip, cellular response to heat
- YAP1802 (YGR241C), Yap1802p: chromatin immunoprecipitation-chip, cellular response to heat
- MPC3 (YGR243W), mitochondrial pyruvate carrier: chromatin immunoprecipitation-chip, cellular response to heat
- LSC2 (YGR244C), succinate--CoA ligase (GDP-forming) subunit beta: chromatin immunoprecipitation-chip, cellular response to heat
- ENO1 (YGR254W), phosphopyruvate hydratase ENO1: chromatin immunoprecipitation-chip, cellular response to heat
- YTA7 (YGR270W), chromatin segregase YTA7: chromatin immunoprecipitation-chip, cellular response to heat
- SHU1 (YHL006C), Shu1p: chromatin immunoprecipitation-chip, cellular response to heat
- RPS20 (YHL015W), 40S ribosomal protein uS10 RPS20: chromatin immunoprecipitation-chip
- YHL015W-A, uncharacterized protein: chromatin immunoprecipitation-chip
- DUR3 (YHL016C), Dur3p: chromatin immunoprecipitation-chip
- RIM101 (YHL027W), alkaline-responsive transcriptional regulator RIM101: chromatin immunoprecipitation-chip, cellular response to heat
- WSC4 (YHL028W), Wsc4p: chromatin immunoprecipitation-chip, cellular response to heat
- RPL8A (YHL033C), 60S ribosomal protein eL8 RPL8A: chromatin immunoprecipitation-chip
- YHR022C-A, uncharacterized protein: chromatin immunoprecipitation-chip, cellular response to heat
- RPF1 (YHR088W), rRNA-binding ribosome biosynthesis protein RPF1: chromatin immunoprecipitation-chip, cellular response to heat
- SPL2 (YHR136C), Spl2p: chromatin immunoprecipitation-chip, cellular response to heat
- RPL42B (YHR141C), 60S ribosomal protein eL42 RPL42B: chromatin immunoprecipitation-chip, cellular response to heat
- MRPL6 (YHR147C), mitochondrial 54S ribosomal protein uL6m MRPL6: chromatin immunoprecipitation-chip, cellular response to heat
- YAP1801 (YHR161C), Yap1801p: chromatin immunoprecipitation-chip, cellular response to heat
- MPC2 (YHR162W), mitochondrial pyruvate carrier: chromatin immunoprecipitation-chip, cellular response to heat
- EGD2 (YHR193C), Egd2p: chromatin immunoprecipitation-chip, cellular response to heat
- RPS4B (YHR203C), 40S ribosomal protein eS4 RPS4B: chromatin immunoprecipitation-chip, cellular response to heat; chromatin immunoprecipitation-chip
- MNL1 (YHR204W), alpha-1,2-mannosidase MNL1: chromatin immunoprecipitation-chip
- BAT1 (YHR208W), branched-chain-amino-acid transaminase BAT1: chromatin immunoprecipitation-chip, cellular response to heat
- TIR3 (YIL011W), Tir3p: chromatin immunoprecipitation-chip, cellular response to heat
- RPL2B (YIL018W), 60S ribosomal protein uL2 RPL2B: chromatin immunoprecipitation-chip
- EMC5 (YIL027C), Emc5p: chromatin immunoprecipitation-chip, cellular response to heat
- MET30 (YIL046W), ubiquitin-binding SDF ubiquitin ligase complex subunit MET30: chromatin immunoprecipitation-chip, cellular response to heat
- YIL046W-A, uncharacterized protein: chromatin immunoprecipitation-chip, cellular response to heat
- SYG1 (YIL047C), Syg1p: chromatin immunoprecipitation-chip, cellular response to heat
- RPL34B (YIL052C), 60S ribosomal protein eL34 RPL34B: chromatin immunoprecipitation-chip, cellular response to heat
- GPP1 (YIL053W), glycerol-1-phosphatase GPP1: chromatin immunoprecipitation-chip
- YIL055C, uncharacterized protein: chromatin immunoprecipitation-chip, cellular response to heat; chromatin immunoprecipitation-chip
- SEC6 (YIL068C), SNARE-binding exocyst subunit SEC6: chromatin immunoprecipitation-chip, cellular response to heat
- SGA1 (YIL099W), glucan 1,4-alpha-glucosidase: chromatin immunoprecipitation-chip, cellular response to heat
- HIS5 (YIL116W), histidinol-phosphate transaminase: chromatin immunoprecipitation-chip, cellular response to heat
- PRM5 (YIL117C), pheromone-regulated protein PRM5: chromatin immunoprecipitation-chip, cellular response to heat
- STH1 (YIL126W), RSC chromatin remodeling complex ATPase subunit STH1: chromatin immunoprecipitation-chip, cellular response to heat
- RPL16A (YIL133C), 60S ribosomal protein uL13 RPL16A: chromatin immunoprecipitation-chip, cellular response to heat; chromatin immunoprecipitation-chip
- RPL40A (YIL148W), ubiquitin-60S ribosomal protein eL40 RPL40A fusion protein: chromatin immunoprecipitation-chip, cellular response to heat
- MLP2 (YIL149C), Mlp2p: chromatin immunoprecipitation-chip, cellular response to heat
- SGN1 (YIR001C), Sgn1p: chromatin immunoprecipitation-chip, cellular response to heat
- YIR016W, uncharacterized protein: chromatin immunoprecipitation-chip, cellular response to heat
- KAR2 (YJL034W), Hsp70 family ATPase KAR2: chromatin immunoprecipitation-chip, cellular response to heat
- NET1 (YJL076W), Net1p: chromatin immunoprecipitation-chip, cellular response to heat
- ARG3 (YJL088W), ornithine carbamoyltransferase: chromatin immunoprecipitation-chip, cellular response to heat
- TOK1 (YJL093C), Tok1p: chromatin immunoprecipitation-chip, cellular response to heat
- YJL107C, uncharacterized protein: chromatin immunoprecipitation-chip, cellular response to heat
- ASF1 (YJL115W), nucleosome assembly factor ASF1: chromatin immunoprecipitation-chip, cellular response to heat
- DPI8 (YJL133C-A), Dpi8p: chromatin immunoprecipitation-chip, cellular response to heat
- RPS21B (YJL136C), 40S ribosomal protein eS21 RPS21B: chromatin immunoprecipitation-chip, cellular response to heat
- DAS1 (YJL149W), SCF ubiquitin ligase complex subunit DAS1: chromatin immunoprecipitation-chip, cellular response to heat
- SNA3 (YJL151C), Sna3p: chromatin immunoprecipitation-chip, cellular response to heat
- RPL17B (YJL177W), 60S ribosomal protein uL22 RPL17B: chromatin immunoprecipitation-chip, cellular response to heat; chromatin immunoprecipitation-chip
- ATG27 (YJL178C), Atg27p: chromatin immunoprecipitation-chip, cellular response to heat; chromatin immunoprecipitation-chip
- PEX2 (YJL210W), ubiquitin-protein ligase peroxin 2: chromatin immunoprecipitation-chip, cellular response to heat
- OPT1 (YJL212C), oligopeptide transporter OPT1: chromatin immunoprecipitation-chip, cellular response to heat
- TDH2 (YJR009C), glyceraldehyde-3-phosphate dehydrogenase (phosphorylating) TDH2: chromatin immunoprecipitation-chip, cellular response to heat
- SPC1 (YJR010C-A), signal peptidase complex subunit SPC1: chromatin immunoprecipitation-chip, cellular response to heat
- APS2 (YJR058C), Aps2p: chromatin immunoprecipitation-chip, cellular response to heat
- PTK2 (YJR059W), protein kinase PTK2: chromatin immunoprecipitation-chip, cellular response to heat
- CBF1 (YJR060W), Cbf1p: chromatin immunoprecipitation-chip, cellular response to heat
- URA8 (YJR103W), CTP synthase URA8: chromatin immunoprecipitation-chip, cellular response to heat
- STE24 (YJR117W), zinc metalloprotease: chromatin immunoprecipitation-chip, cellular response to heat
- DMO1 (YJR120W), Dmo1p: chromatin immunoprecipitation-chip, cellular response to heat
- RPS5 (YJR123W), 40S ribosomal protein uS7 RPS5: chromatin immunoprecipitation-chip
- RSF2 (YJR127C), Rsf2p: chromatin immunoprecipitation-chip, cellular response to heat
- RPS4A (YJR145C), 40S ribosomal protein eS4 RPS4A: chromatin immunoprecipitation-chip
- HMS2 (YJR147W), Hms2p: chromatin immunoprecipitation-chip
- RPL14A (YKL006W), 60S ribosomal protein eL14 RPL14A: chromatin immunoprecipitation-chip, cellular response to heat
- ATP7 (YKL016C), F1F0 ATP synthase subunit d: chromatin immunoprecipitation-chip, cellular response to heat
- ASK1 (YKL052C), Ask1p: chromatin immunoprecipitation-chip, cellular response to heat
- FBA1 (YKL060C), fructose-bisphosphate aldolase FBA1: chromatin immunoprecipitation-chip, cellular response to heat
- YKL063C, uncharacterized protein: chromatin immunoprecipitation-chip, cellular response to heat
- CWP1 (YKL096W), Cwp1p: chromatin immunoprecipitation-chip, cellular response to heat
- CWP2 (YKL096W-A), Cwp2p: chromatin immunoprecipitation-chip, cellular response to heat
- GPM1 (YKL152C), phosphoglycerate mutase GPM1: chromatin immunoprecipitation-chip, cellular response to heat
- RPL17A (YKL180W), 60S ribosomal protein uL22 RPL17A: chromatin immunoprecipitation-chip
- PRY2 (YKR013W), sterol-binding protein: chromatin immunoprecipitation-chip, cellular response to heat
- YKR015C, uncharacterized protein: chromatin immunoprecipitation-chip, cellular response to heat
- YKR018C, uncharacterized protein: chromatin immunoprecipitation-chip, cellular response to heat
- RPS21A (YKR057W), 40S ribosomal protein eS21 RPS21A: chromatin immunoprecipitation-chip, cellular response to heat
- MTD1 (YKR080W), methylenetetrahydrofolate dehydrogenase (NAD(+)): chromatin immunoprecipitation-chip, cellular response to heat
- SRP40 (YKR092C), Srp40p: chromatin immunoprecipitation-chip, cellular response to heat
- YEH1 (YLL012W), sterol esterase: chromatin immunoprecipitation-chip, cellular response to heat
- ISA1 (YLL027W), Fe-binding Fe/S cluster assembly protein ISA1: chromatin immunoprecipitation-chip, cellular response to heat
- UBI4 (YLL039C), ubiquitin: chromatin immunoprecipitation-chip, cellular response to heat
- VPS13 (YLL040C), membrane morphogenesis protein VPS13: chromatin immunoprecipitation-chip, cellular response to heat
- FPS1 (YLL043W), Fps1p: chromatin immunoprecipitation-chip
- RPL8B (YLL045C), 60S ribosomal protein eL8 RPL8B: chromatin immunoprecipitation-chip
- YLL066W-B, uncharacterized protein: chromatin immunoprecipitation-chip, cellular response to heat
- RPL15A (YLR029C), 60S ribosomal protein eL15 RPL15A: chromatin immunoprecipitation-chip, cellular response to heat; chromatin immunoprecipitation-chip
- YLR030W, uncharacterized protein: chromatin immunoprecipitation-chip
- FRE8 (YLR047C), putative ferric-chelate reductase: chromatin immunoprecipitation-chip
- RPS0B (YLR048W), 40S ribosomal protein uS2 RPS0B: chromatin immunoprecipitation-chip, cellular response to heat; chromatin immunoprecipitation-chip
- ERG3 (YLR056W), C-5 sterol desaturase: chromatin immunoprecipitation-chip, cellular response to heat
- RPL22A (YLR061W), 60S ribosomal protein eL22 RPL22A: chromatin immunoprecipitation-chip, cellular response to heat
- BUD20 (YLR074C), Bud20p: chromatin immunoprecipitation-chip
- RPL10 (YLR075W), 60S ribosomal protein uL16 RPL10: chromatin immunoprecipitation-chip, cellular response to heat; chromatin immunoprecipitation-chip
- YLR108C, uncharacterized protein: chromatin immunoprecipitation-chip, cellular response to heat
- AHP1 (YLR109W), thioredoxin peroxidase AHP1: chromatin immunoprecipitation-chip, cellular response to heat
- CCW12 (YLR110C), Ccw12p: chromatin immunoprecipitation-chip, cellular response to heat
- SEC10 (YLR166C), exocyst subunit SEC10: chromatin immunoprecipitation-chip
- RPS31 (YLR167W), ubiquitin-40S ribosomal protein eS31 RPS31 fusion protein: chromatin immunoprecipitation-chip
- YLR177W, uncharacterized protein: chromatin immunoprecipitation-chip, cellular response to heat
- RPL37A (YLR185W), 60S ribosomal protein eL37 RPL37A: chromatin immunoprecipitation-chip, cellular response to heat
- RPL38 (YLR325C), 60S ribosomal protein eL38 RPL38: chromatin immunoprecipitation-chip, cellular response to heat; chromatin immunoprecipitation-chip
- YLR326W, uncharacterized protein: chromatin immunoprecipitation-chip
- REH1 (YLR387C), Reh1p: chromatin immunoprecipitation-chip
- RPS29A (YLR388W), 40S ribosomal protein uS14 RPS29A: chromatin immunoprecipitation-chip
- AFG2 (YLR397C), AAA family ATPase AFG2: chromatin immunoprecipitation-chip, cellular response to heat
- YLR406C-A, uncharacterized protein: chromatin immunoprecipitation-chip, cellular response to heat
- DIF1 (YLR437C), Dif1p: chromatin immunoprecipitation-chip, cellular response to heat
- CAR2 (YLR438W), ornithine-oxo-acid transaminase: chromatin immunoprecipitation-chip, cellular response to heat
- YLR466C-B: chromatin immunoprecipitation-chip, cellular response to heat
- ERG6 (YML008C), sterol 24-C-methyltransferase: chromatin immunoprecipitation-chip, cellular response to heat
- RPS17A (YML024W), 40S ribosomal protein eS17 RPS17A: chromatin immunoprecipitation-chip, cellular response to heat; chromatin immunoprecipitation-chip
- YML6 (YML025C), mitochondrial 54S ribosomal protein uL4m YML6: chromatin immunoprecipitation-chip
- RPS18B (YML026C), 40S ribosomal protein uS13 RPS18B: chromatin immunoprecipitation-chip
- VPS71 (YML041C), Vps71p: chromatin immunoprecipitation-chip, cellular response to heat
- RPS1B (YML063W), 40S ribosomal protein eS1 RPS1B: chromatin immunoprecipitation-chip, cellular response to heat
- ERV41 (YML067C), Erv41p: chromatin immunoprecipitation-chip, cellular response to heat
- UFO1 (YML088W), SCF ubiquitin ligase complex subunit UFO1: chromatin immunoprecipitation-chip, cellular response to heat
- YML119W, uncharacterized protein: chromatin immunoprecipitation-chip, cellular response to heat
- EIS1 (YMR031C), Eis1p: chromatin immunoprecipitation-chip, cellular response to heat
- HOF1 (YMR032W), formin-binding protein HOF1: chromatin immunoprecipitation-chip, cellular response to heat
- YMR045C, gag-pol fusion protein: chromatin immunoprecipitation-chip, cellular response to heat
- AAC1 (YMR056C), ADP/ATP carrier protein AAC1: chromatin immunoprecipitation-chip, cellular response to heat
- FET3 (YMR058W), ferroxidase FET3: chromatin immunoprecipitation-chip, cellular response to heat
- ABF2 (YMR072W), DNA-binding protein ABF2: chromatin immunoprecipitation-chip, cellular response to heat
- ADH3 (YMR083W), alcohol dehydrogenase ADH3: chromatin immunoprecipitation-chip, cellular response to heat
- PDL32 (YMR087W), putative ADP-ribose 1''-phosphate phosphatase: chromatin immunoprecipitation-chip, cellular response to heat
- ASC1 (YMR116C), 40S ribosomal protein RACK1 ASC1: chromatin immunoprecipitation-chip
- POM152 (YMR129W), Pom152p: chromatin immunoprecipitation-chip, cellular response to heat
- GID8 (YMR135C), glucose-induced degradation complex subunit GID8: chromatin immunoprecipitation-chip, cellular response to heat
- RPS16A (YMR143W), 40S ribosomal protein uS9 RPS16A: chromatin immunoprecipitation-chip, cellular response to heat
- HSC82 (YMR186W), Hsp90 family chaperone HSC82: chromatin immunoprecipitation-chip, cellular response to heat
- RPL36A (YMR194W), 60S ribosomal protein eL36 RPL36A: chromatin immunoprecipitation-chip
- RAD14 (YMR201C), DNA repair protein RAD14: chromatin immunoprecipitation-chip, cellular response to heat
- PFK2 (YMR205C), 6-phosphofructokinase subunit beta: chromatin immunoprecipitation-chip, cellular response to heat
- TAF7 (YMR227C), TATA-binding protein-associated factor TAF7: chromatin immunoprecipitation-chip, cellular response to heat
- RPL20A (YMR242C), 60S ribosomal protein eL20 RPL20A: chromatin immunoprecipitation-chip
- YMR242W-A, uncharacterized protein: chromatin immunoprecipitation-chip
- YMR262W, putative endodeoxyribonuclease: chromatin immunoprecipitation-chip, cellular response to heat
- GSR1 (YMR295C), Gsr1p: chromatin immunoprecipitation-chip, cellular response to heat
- PET8 (YNL003C), Pet8p: chromatin immunoprecipitation-chip, cellular response to heat
- HHF2 (YNL030W), histone H4: chromatin immunoprecipitation-chip, cellular response to heat
- HHT2 (YNL031C), histone H3: chromatin immunoprecipitation-chip, cellular response to heat
- NCE103 (YNL036W), carbonate dehydratase NCE103: chromatin immunoprecipitation-chip, cellular response to heat
- AQR1 (YNL065W), Aqr1p: chromatin immunoprecipitation-chip, cellular response to heat
- RPL16B (YNL069C), 60S ribosomal protein uL13 RPL16B: chromatin immunoprecipitation-chip
- RPS7B (YNL096C), 40S ribosomal protein eS7 RPS7B: chromatin immunoprecipitation-chip
- MFA2 (YNL145W), mating pheromone a: chromatin immunoprecipitation-chip, cellular response to heat
- PGA2 (YNL149C), Pga2p: chromatin immunoprecipitation-chip, cellular response to heat
- RPL42A (YNL162W), 60S ribosomal protein eL42 RPL42A: chromatin immunoprecipitation-chip, cellular response to heat
- RPS3 (YNL178W), 40S ribosomal protein uS3 RPS3: chromatin immunoprecipitation-chip
- RHO5 (YNL180C), Rho family GTPase RHO5: chromatin immunoprecipitation-chip
- IPI3 (YNL182C), chromatin-binding/pre-rRNA-processing protein IPI3: chromatin immunoprecipitation-chip, cellular response to heat
- SEC21 (YNL287W), coatomer subunit gamma: chromatin immunoprecipitation-chip, cellular response to heat
- MRPS18 (YNL306W), mitochondrial 37S ribosomal protein uS11m MRPS18: chromatin immunoprecipitation-chip, cellular response to heat
- YRF1-6 (YNL339C), Y' element ATP-dependent helicase protein 1 copy 6: chromatin immunoprecipitation-chip, cellular response to heat
- RPB11 (YOL005C), DNA-directed RNA polymerase II core subunit RPB11: chromatin immunoprecipitation-chip, cellular response to heat
- RPP2A (YOL039W), ribosomal protein P2 RPP2A: chromatin immunoprecipitation-chip
- RPS15 (YOL040C), 40S ribosomal protein uS19 RPS15: chromatin immunoprecipitation-chip
- GPD2 (YOL059W), glycerol-3-phosphate dehydrogenase (NAD(+)) GPD2: chromatin immunoprecipitation-chip, cellular response to heat
- MAM3 (YOL060C), Mam3p: chromatin immunoprecipitation-chip, cellular response to heat
- PKH2 (YOL100W), serine/threonine protein kinase PKH2: chromatin immunoprecipitation-chip, cellular response to heat
- RPS19A (YOL121C), 40S ribosomal protein eS19 RPS19A: chromatin immunoprecipitation-chip
- RPL25 (YOL127W), 60S ribosomal protein uL23 RPL25: chromatin immunoprecipitation-chip, cellular response to heat; chromatin immunoprecipitation-chip
- YGK3 (YOL128C), serine/threonine protein kinase YGK3: chromatin immunoprecipitation-chip
- ALR1 (YOL130W), Mg(2+) transporter ALR1: chromatin immunoprecipitation-chip, cellular response to heat
- ALG6 (YOR002W), dolichyl-P-Glc:Man(9)GlcNAc(2)-PP-dolichol alpha-1,3-glucosyltransferase: chromatin immunoprecipitation-chip, cellular response to heat
- HST3 (YOR025W), NAD-dependent histone deacetylase HST3: chromatin immunoprecipitation-chip, cellular response to heat
- YOR032W-A, uncharacterized protein: chromatin immunoprecipitation-chip, cellular response to heat
- TMC1 (YOR052C), Tmc1p: chromatin immunoprecipitation-chip, cellular response to heat
- RPL3 (YOR063W), 60S ribosomal protein uL3 RPL3: chromatin immunoprecipitation-chip, cellular response to heat
- BUD21 (YOR078W), Bud21p: chromatin immunoprecipitation-chip, cellular response to heat
- RKI1 (YOR095C), ribose-5-phosphate isomerase RKI1: chromatin immunoprecipitation-chip
- RPS7A (YOR096W), 40S ribosomal protein eS7 RPS7A: chromatin immunoprecipitation-chip
- NUP1 (YOR098C), FG-nucleoporin NUP1: chromatin immunoprecipitation-chip, cellular response to heat
- KTR1 (YOR099W), alpha-1,2-mannosyltransferase KTR1: chromatin immunoprecipitation-chip, cellular response to heat
- PNO1 (YOR145C), Pno1p: chromatin immunoprecipitation-chip, cellular response to heat
- SER1 (YOR184W), O-phospho-L-serine:2-oxoglutarate transaminase: chromatin immunoprecipitation-chip, cellular response to heat
- STE4 (YOR212W), G protein subunit beta: chromatin immunoprecipitation-chip, cellular response to heat
- RPL33B (YOR234C), 60S ribosomal protein eL33 RPL33B: chromatin immunoprecipitation-chip, cellular response to heat; chromatin immunoprecipitation-chip
- RPT4 (YOR259C), proteasome regulatory particle base subunit RPT4: chromatin immunoprecipitation-chip, cellular response to heat
- RBL2 (YOR265W), Rbl2p: chromatin immunoprecipitation-chip, cellular response to heat
- RDL1 (YOR285W), thiosulfate sulfurtransferase RDL1: chromatin immunoprecipitation-chip, cellular response to heat
- RPL20B (YOR312C), 60S ribosomal protein eL20 RPL20B: chromatin immunoprecipitation-chip, cellular response to heat; chromatin immunoprecipitation-chip
- FAA1 (YOR317W), long-chain fatty acid-CoA ligase FAA1: chromatin immunoprecipitation-chip, cellular response to heat
- SNC2 (YOR327C), SNAP receptor SNC2: chromatin immunoprecipitation-chip, cellular response to heat
- RPA190 (YOR341W), DNA-directed RNA polymerase I core subunit RPA190: chromatin immunoprecipitation-chip, cellular response to heat
- MSC6 (YOR354C), Msc6p: chromatin immunoprecipitation-chip
- GDS1 (YOR355W), Gds1p: chromatin immunoprecipitation-chip
- RPS12 (YOR369C), 40S ribosomal protein eS12 RPS12: chromatin immunoprecipitation-chip, cellular response to heat
- NDD1 (YOR372C), Ndd1p: chromatin immunoprecipitation-chip, cellular response to heat
- CIP1 (YPL014W), Cip1p: chromatin immunoprecipitation-chip, cellular response to heat
- IRC15 (YPL017C), Irc15p: chromatin immunoprecipitation-chip, cellular response to heat
- TIM50 (YPL063W), protein translocase subunit TIM50: chromatin immunoprecipitation-chip, cellular response to heat
- YPL068C, uncharacterized protein: chromatin immunoprecipitation-chip, cellular response to heat
- MOT1 (YPL082C), DNA-binding ATPase: chromatin immunoprecipitation-chip, cellular response to heat
- RPS6A (YPL090C), 40S ribosomal protein eS6 RPS6A: chromatin immunoprecipitation-chip
- CAR1 (YPL111W), arginase: chromatin immunoprecipitation-chip, cellular response to heat
- DBP1 (YPL119C), putative DEAD-box ATP-dependent RNA helicase DBP1: chromatin immunoprecipitation-chip, cellular response to heat
- RPL5 (YPL131W), 60S ribosomal protein uL18 RPL5: chromatin immunoprecipitation-chip
- PGC1 (YPL206C), phosphatidylglycerol phospholipase: chromatin immunoprecipitation-chip, cellular response to heat
- CIN2 (YPL241C), GTPase-activating protein CIN2: chromatin immunoprecipitation-chip, cellular response to heat
- RPL36B (YPL249C-A), 60S ribosomal protein eL36 RPL36B: chromatin immunoprecipitation-chip
- ATG41 (YPL250C), Atg41p: chromatin immunoprecipitation-chip, cellular response to heat
- SAM3 (YPL274W), bifunctional polyamine/amino acid permease SAM3: chromatin immunoprecipitation-chip, cellular response to heat
- YRF1-7 (YPL283C), Y' element ATP-dependent helicase protein 1 copy 7: chromatin immunoprecipitation-chip, cellular response to heat
- SUT2 (YPR009W), Sut2p: chromatin immunoprecipitation-chip, cellular response to heat
- YME1 (YPR024W), i-AAA protease YME1: chromatin immunoprecipitation-chip, cellular response to heat
- SPO24 (YPR036W-A), Spo24p: chromatin immunoprecipitation-chip, cellular response to heat
- TKL1 (YPR074C), transketolase TKL1: chromatin immunoprecipitation-chip, cellular response to heat
- MRL1 (YPR079W), Mrl1p: chromatin immunoprecipitation-chip, cellular response to heat
- TEF1 (YPR080W), translation elongation factor EF-1 alpha: chromatin immunoprecipitation-chip, cellular response to heat; chromatin immunoprecipitation-chip
- CLB5 (YPR120C), B-type cyclin CLB5: chromatin immunoprecipitation-chip, cellular response to heat
- LOA1 (YPR139C), lysophosphatidic acid acyltransferase LOA1: chromatin immunoprecipitation-chip, cellular response to heat
- GDB1 (YPR184W), bifunctional 4-alpha-glucanotransferase/amylo-alpha-1,6-glucosidase: chromatin immunoprecipitation-chip, cellular response to heat
